YPT53 (SGD:S000005037)
Organism: Saccharomyces cerevisiae S288C
Type: Gene Ontology causal activity model

Annotated activities:
- YPT53 has GTPase activity [direct assay: PMID 11210571]
- YPT53 acts in protein targeting to vacuole [mutant phenotype: PMID 8163546]
- YPT53 acts in endocytosis [mutant phenotype: PMID 8163546]
- YPT53 acts in Golgi to endosome transport [genetic interaction: PMID 22748138]
Other statements:
- YPT53 (located in late endosome) [mutant phenotype: PMID 11872141]